# Peripheral blood mononuclear cells
Organism: Homo sapiens
Source: UniProt tissue, tissue

Members (46):
1. ABCC1, AIF1, ARHGAP45, BAALC, BTN3A3, CD209, CLDN6, CLDN9, CMIP, CNR2, DNMT1, DNMT3A, DNMT3B, DPYD, EVI2B, FNIP1, GPR15, HELLS, IL5, IL6R, LYPD3, MALT1, MIA3, MRTFA, NLRP10, NLRP9, NTSR1, OTUB1, PALD1, PIK3CD, PLEKHF2, PRDM11, PRNP, PTGER4, RAET1L, SLC22A4, SLC30A8, SLC7A5P1, SLC7A5P2, SUPT7L, TFR2, TMEM150B, TMIGD2, WDR1, WIPF1, ZBTB16